Relations between molecules in a Homo sapiens pathway from INOH.
The pairs below are inferred automatically from reactions and complexes. Any citations are for those, not for the pair itself. Where INOH names a whole class, such as kinases, every member is listed, tested or not.

Each of ADP, guanosine 5'-monophosphate, GDP is consumed under control of GUK1.
Each of ADP, GDP is used to produce ATP, guanosine 5'-monophosphate.
guanosine 5'-monophosphate is used to produce ADP, GDP.
GUK1 controls production of ADP, GDP, guanosine 5'-monophosphate.
ADP reacts with GDP.

Genes (1): GUK1
Small molecules (4): ADP; ATP; GDP; guanosine 5'-monophosphate

Pathway: ATP + GMP = ADP + GDP ( Purine nucleotides and Nucleosides metabolism )